SNRNP48: innate immunity interactions
Curated in InnateDB. Organism: Homo sapiens.

- ZRSR2 interacts with SNRNP48 (physical association). anti tag coimmunoprecipitation, epithelial cell, embryonic kidney cell line, PMID 26186194